RAPGEFL1 (Rap guanine nucleotide exchange factor (GEF)-like 1)
Signalling relations curated in SPIKE. Organism: Homo sapiens.

Member of: GEFs (family)